Disease: Muscular dystrophy-dystroglycanopathy type A
KEGG disease H00120
Category: Inherited metabolic disorder

Muscular dystrophies due to reduced glycosylation of alpha-dystroglycan have emerged as a common group of conditions, now referred to as dystroglycanopathies. The phenotypic severity of dystroglycanopathy patients is extremely variable. At the most severe end of the clinical spectrum are Walker-Warburg syndrome (WWS), Muscle-eye-brain disease (MEB), and Fukuyama congenital muscular dystrophy (FCMD). These are termed muscular dystrophy-dystroglycanopathy type A (MDDGA), and characterized by congenital muscular dystrophy with severe structural brain and eye abnormalities, which in WWS results in early infantile death.

Genes:
* (MDDGA1) POMT1 (protein O-mannosyltransferase 1)
* (MDDGA2) POMT2 (protein O-mannosyltransferase 2)
* (MDDGA3) POMGNT1 (protein O-linked mannose N-acetylglucosaminyltransferase 1 (beta 1,2-))
* (MDDGA4) FKTN (fukutin)
* (MDDGA5) FKRP (fukutin related protein)
* (MDDGA6) LARGE (LARGE xylosyl- and glucuronyltransferase 1)
* (MDDGA7) CRPPA (CDP-L-ribitol pyrophosphorylase A)
* (MDDGA8) POMGNT2 (protein O-linked mannose N-acetylglucosaminyltransferase 2 (beta 1,4-))
* (MDDGA9) DAG1 (dystroglycan 1)
* (MDDGA10) RXYLT1 (ribitol xylosyltransferase 1)
* (MDDGA11) B3GALNT2 (beta-1,3-N-acetylgalactosaminyltransferase 2)
* (MDDGA12) POMK (protein O-mannose kinase)
* (MDDGA13) B4GAT1 (beta-1,4-glucuronyltransferase 1)
* (MDDGA14) GMPPB (GDP-mannose pyrophosphorylase B)

Pathways:
* Mannose type O-glycan biosynthesis (hsa00515)
* Other types of O-glycan biosynthesis (hsa00514)

Networks:
* O-Glycan biosynthesis (nt06013)

Parent group:
* Congenital muscular dystrophies (CMD/MDC)
* Muscular dystrophy-dystroglycanopathy

Subgroups:
* Walker-Warburg syndrome (WWS)
* Muscle-eye-brain disease (MEB)
* Fukuyama congenital muscular dystrophy (FCMD)

Classification:
* Human diseases in ICD-11 classification > 08 Diseases of the nervous system > Diseases of neuromuscular junction or muscle > Primary disorders of muscles > 8C70  Muscular dystrophy
* Pathway-based classification of diseases > Glycan/glycoprotein metabolism > nt06013  O-Glycan biosynthesis

Cross-references:
* ICD-11: 8C70.6
* MeSH: D058494
* OMIM: 236670 613150 253280 253800 613153 613154 614643 614830 616538 615041 615181 615249 615287 615350

References:
* Kang PB et al. Evidence-based guideline summary: evaluation, diagnosis, and management of congenital muscular dystrophy: Report of the Guideline Development Subcommittee of the American Academy of Neurology and the Practice Issues Review Panel of the  American Association of Neuromuscular & Electrodiagnostic Medicine. Neurology 84:1369-78 (2015) doi:10.1212/WNL.0000000000001416
* Muntoni F et al. Muscular dystrophies due to glycosylation defects. Neurotherapeutics 5:627-32 (2008) doi:10.1016/j.nurt.2008.08.005
* Beltran-Valero de Bernabe D et al. Mutations in the O-mannosyltransferase gene POMT1 give rise to the severe neuronal migration disorder Walker-Warburg syndrome. Am J Hum Genet 71:1033-43 (2002) PMID:12369018 [MDDGA1]
* van Reeuwijk J et al. POMT2 mutations cause alpha-dystroglycan hypoglycosylation and Walker-Warburg syndrome. J Med Genet 42:907-12 (2005) PMID:15894594 [MDDGA2]
* Biancheri R et al. POMGnT1 mutations in congenital muscular dystrophy: genotype-phenotype correlation and expanded clinical spectrum. Arch Neurol 63:1491-5 (2006) PMID:17030669 [MDDGA3]
* Cotarelo RP et al. Two new patients bearing mutations in the fukutin gene confirm the relevance of this gene in Walker-Warburg syndrome. Clin Genet 73:139-45 (2008) PMID:18177472 [MDDGA4]
* Beltran-Valero de Bernabe D et al. Mutations in the FKRP gene can cause muscle-eye-brain disease and Walker-Warburg syndrome. J Med Genet 41:e61 (2004) PMID:15121789 [MDDGA5]
* van Reeuwijk J et al. Intragenic deletion in the LARGE gene causes Walker-Warburg syndrome. Hum Genet 121:685-90 (2007) PMID:17436019 [MDDGA6]
* Willer T et al. ISPD loss-of-function mutations disrupt dystroglycan O-mannosylation and cause Walker-Warburg syndrome. Nat Genet 44:575-80 (2012) PMID:22522420 [MDDGA7]
* Manzini MC et al. Exome sequencing and functional validation in zebrafish identify GTDC2 mutations as a cause of Walker-Warburg syndrome. Am J Hum Genet 91:541-7 (2012) PMID:22958903 [MDDGA8]
* Geis T et al. Homozygous dystroglycan mutation associated with a novel muscle-eye-brain disease-like phenotype with multicystic leucodystrophy. Neurogenetics 14:205-13 (2013) PMID:24052401 [MDDGA9]
* Vuillaumier-Barrot S et al. Identification of mutations in TMEM5 and ISPD as a cause of severe cobblestone lissencephaly. Am J Hum Genet 91:1135-43 (2012) PMID:23217329 [MDDGA10 MDDGA7]
* Stevens E et al. Mutations in B3GALNT2 cause congenital muscular dystrophy and hypoglycosylation of alpha-dystroglycan. Am J Hum Genet 92:354-65 (2013) PMID:23453667 [MDDGA11]
* von Renesse A et al. POMK mutation in a family with congenital muscular dystrophy with merosin deficiency, hypomyelination, mild hearing deficit and intellectual disability. J Med Genet 51:275-82 (2014) PMID:24556084 [MDDGA12]
* Buysse K et al. Missense mutations in beta-1,3-N-acetylglucosaminyltransferase 1 (B3GNT1) cause Walker-Warburg syndrome. Hum Mol Genet 22:1746-54 (2013) PMID:23359570 [MDDGA13]
* Carss KJ et al. Mutations in GDP-mannose pyrophosphorylase B cause congenital and limb-girdle muscular dystrophies associated with hypoglycosylation of alpha-dystroglycan. Am J Hum Genet 93:29-41 (2013) PMID:23768512 [MDDGA14]
